Overall sketch of the two IPP/DMAPP producing pathways and their intracellular localization in plants
Perspectives on Using Physcomitrella Patens as an Alternative Production Platform for Thapsigargin and Other Terpenoid Drug Candidates. Henrik Toft Simonsen, et al. Perspect Medicin Chem. 2009;3:1-6. PMC2754923, F1

Overall sketch of the two IPP/DMAPP producing pathways and their intracellular localization in plants. Arrows indicate the overall pathway; many intermediates and additional substrates such as ATP and NADPH are omitted. The possible crosstalk between pathways is also marked with arrows. GPP: Geranyl diphosphate (C10), FPP: Farnesyl diphosphate (C15), GGPP: Geranylgeranyl diphosphate (C20).,
